Regulon: ctsR regulon
Species: Bacillus subtilis 168
Database: SubtiWiki
Description: transcription repressor
Regulator gene: transcriptional regulator of class III stress genes
Function: regulation of protein degradation
Locus: BSU_00830

Repressed targets (12):
Operon ctsR-mcsA-mcsB-clpC-radA-disA
  - ctsR (BSU_00830), transcription repressor
  - mcsA (BSU_00840), activator of McsB kinase activity
  - mcsB (BSU_00850), protein arginine kinase
  - clpC (BSU_00860), AAA unfoldase, ATPase subunit of the ClpC-ClpP protease
  - radA (BSU_00870), branch migration transferase, 6-O-methylguanine-DNA methyltransferase
  - disA (BSU_00880), DNA integrity scanning protein, has diadenylate cyclase activity
- clpP (BSU_34540), ATP-dependent Clp protease proteolytic subunit
Operon lonA-ysxC
  - lonA (BSU_28200), class III heat-shock ATP-dependent protease
  - ysxC (BSU_28190), GTPase
- trxA (BSU_28500), thioredoxin
- clpE (BSU_13700), AAA unfoldase, ATPase subunit of the ClpE-ClpP protease
- clpX (BSU_28220), AAA unfoldase, ATP-dependent Clp protease, ATP-binding subunit
